Caption: Simplified scheme of the pathways for conversion of B6 vitamers in the diet (or given as treatment, circled) to the active cofactor, pyridoxal 5′‐phosphate (PLP) and for recycling to salvage PLP. Pyridox(am)ine phosphate oxidase (PNPO) is required for conversion of pyridoxine (in the diet or given as a medicine) to PLP and for the salvage pathway but conversion of PLP given orally to PLP in body cells does not require PNPO
Paper: The effectiveness of correcting abnormal metabolic profiles. Peter Theodore Clayton. J Inherit Metab Dis. 2020 Jan;43(1):2-13. PMC7041635, F4
Pathway figure: Simplified scheme of the pathways for conversion of B6 vitamers in the diet (or given as treatment, circled) to the active cofactor, pyridoxal 5′‐phosphate (PLP) and for recycling to salvage PLP
